RHEA:14317: morphine 6-dehydrogenase

Enzyme classification: EC 1.1.1.218, morphine 6-dehydrogenase
Equation: morphine + NAD(+) = morphinone + NADH + H(+)
Left side:
- morphine [morphine(1+)]: CHEBI:58097; formula C17H20NO3, charge 1; SMILES C[NH+]1CC[C@]23c4c5ccc(O)c4O[C@H]2[C@@H](O)C=C[C@H]3[C@H]1C5
- NAD(+) [NAD(1−)]: CHEBI:57540; formula C21H26N7O14P2, charge -1; SMILES NC(=O)c1ccc[n+]([C@@H]2O[C@H](COP(=O)([O-])OP(=O)([O-])OC[C@H]3O[C@@H](n4cnc5c(N)ncnc54)[C@H](O)[C@@H]3O)[C@@H](O)[C@H]2O)c1
Right side:
- morphinone [morphiniumone(1+)]: CHEBI:57728; formula C17H18NO3, charge 1; SMILES C[NH+]1CC[C@]23c4c5ccc(O)c4O[C@H]2C(=O)C=C[C@H]3[C@H]1C5
- NADH [NADH(2−)]: CHEBI:57945; formula C21H27N7O14P2, charge -2; SMILES NC(=O)C1=CN([C@@H]2O[C@H](COP(=O)([O-])OP(=O)([O-])OC[C@H]3O[C@@H](n4cnc5c(N)ncnc54)[C@H](O)[C@@H]3O)[C@@H](O)[C@H]2O)C=CC1
- H(+) [hydron]: CHEBI:15378; formula H, charge 1; SMILES [H+]
Reaction SMILES (left to right): [H][C@]12/C=C\[C@H](O)[C@@H]3OC4=C5C(=C\C=C/4O)/C[C@H]1[NH+](C)CC[C@]/532.NC(=O)C1=CC=C[N+]([C@@H]2O[C@H](COP(=O)([O-])OP(=O)([O-])OC[C@H]3O[C@@H](N4C=NC5=C4N=CN=C5N)[C@H](O)[C@@H]3O)[C@@H](O)[C@H]2O)=C1>>C[NH+]1CC[C@]23C4=C5O[C@H]2C(=O)/C=C\[C@H]3[C@H]1CC4=CC=C5O.NC(=O)C1=CN([C@@H]2O[C@H](COP(=O)([O-])OP(=O)([O-])OC[C@H]3O[C@@H](N4C=NC5=C4N=CN=C5N)[C@H](O)[C@@H]3O)[C@@H](O)[C@H]2O)C=CC1.[H+]
Status: approved, chemically balanced.
Cross-references: MetaCyc MORPHINE-6-DEHYDROGENASE-RXN; KEGG R03591

Enzymes curated in Swiss-Prot (3 proteins, 3 organisms):
- Mesocricetus auratus (Golden hamster): AKR1C13, Aldo-keto reductase family 1 member C13 (P82809)
- Oryctolagus cuniculus (Rabbit): Morphine 6-dehydrogenase (P82810)
- Pseudomonas putida (Arthrobacter siderocapsulatus): morA, Morphine 6-dehydrogenase (Q02198)

Literature: PMID:3539118, PMID:2580834
